Pathway: 7-cyano-7-deazaguanine biosynthesis
Organism: Bacillus cytotoxicus (strain DSM 22905 / CIP 110041 / 391-98 / NVH 391-98)

Class: Purine metabolism

Member: 7-cyano-7-deazaguanine synthase, gene queC (Bcer98_1064), UniProt A7GMN2, EC 6.3.4.20
  7-carboxy-7-carbaguanine + NH4(+) + 2 ATP => 7-cyano-7-carbaguanine + 2 AMP + 2 diphosphate + 2 H(+) [RHEA:27982]
  7-carboxy-7-carbaguanine + ATP + H(+) => 7-carboxyadenylyl-7-carbaguanine + diphosphate [RHEA:85175]
  7-carboxyadenylyl-7-carbaguanine + NH4(+) => 7-amido-7-carbaguanine + AMP + 2 H(+) [RHEA:85179]
  7-amido-7-carbaguanine + ATP => 7-iminomethyladenylyl-7-carbaguanine + diphosphate [RHEA:85183]
  7-iminomethyladenylyl-7-carbaguanine => 7-cyano-7-carbaguanine + AMP + H(+) [RHEA:85187]
  Cofactors: Zn(2+)
  Evidence for the pathway: by sequence model
